MNXR173886: Formation of Ethylmalonyl Coa

Reaction: (2S)-ethylmalonyl-CoA (MNXM1104259) + H(+) (MNXM1) = butanoyl-CoA (MNXM1104300) + CO2 (MNXM13)
Mass and charge balanced.
EC numbers: 4.1.1.94 (ethylmalonyl-CoA decarboxylase)

The same reaction in each source database:
- BiGG ETHMALCOAc (Formation of Ethylmalonyl Coa): H+ + Ethylmalonyl Coenzyme A = Butanoyl-CoA + CO2 CO2
- KEGG R09958 ((S)-ethylmalonyl-CoA carboxy-lyase (butanoyl-CoA-forming)): (2S)-Ethylmalonyl-CoA <=> Butanoyl-CoA + CO2
- MetaCyc RXN-13029: (2S)-ethylmalonyl-CoA + H+ => butanoyl-CoA + CO2
- Rhea 32131: (2S)-ethylmalonyl-CoA + H(+) = butanoyl-CoA + CO2
- SABIO-RK 15694: (S)-Ethylmalonyl-CoA = CO2 + Butanoyl-CoA
- ModelSEED rxn16805 ((S)-ethylmalonyl-CoA carboxy-lyase (butanoyl-CoA-forming); R09958; ethylmalonyl-coA decarboxylase): H+ + Ethylmalonyl-CoA = CO2 + Butyryl-CoA
